Organism: Homo sapiens

Regulation collected from pathway and interaction resources:
MAPK10 (Mitogen-activated protein kinase 10) acts on [this gene product] [InnateDB, REACH, iPTMnet; PMID 19490114]
Binding partners, no direction known: CEP70 [HuRI, IntAct; PMID 25416956, 32296183]; LMNA [HPRD, Lit-BM-17; PMID 12409453]

Intercellular roles and location: intracellular

Target: ZNF239
Identifier: Q16600
Protein name: Zinc finger protein 239